Asbestos, Serpentine
Cricetulus griseus, Comparative Toxicogenomics Database, MeSH D017632

Asbestos, Serpentine results in increased activity of protein:
- ODC1 (PMID 1846307)

Asbestos, Serpentine results in increased expression of mRNA:
- ODC1 (PMID 1846307)

Interactions in context:
- CAT protein inhibits the reaction [Asbestos, Serpentine results in increased activity of ODC1 protein] (PMID 1846307)
- [SOD1 protein co-treated with CAT protein co-treated with Mannitol] inhibits the reaction [Asbestos, Serpentine results in increased activity of ODC1 protein] (PMID 1846307)
- [SOD1 protein co-treated with CAT protein co-treated with Mannitol] inhibits the reaction [Asbestos, Serpentine results in increased expression of ODC1 mRNA] (PMID 1846307)
- Mannitol inhibits the reaction [Asbestos, Serpentine results in increased activity of ODC1 protein] (PMID 1846307)

Effects on cell and tissue processes:
- Asbestos, Serpentine results in increased positive regulation of cell death, in Lung, Fibroblasts, Cells, Cultured (PMID 22214164)
- Asbestos, Serpentine results in decreased positive regulation of cell population proliferation, in Lung, Fibroblasts, Cells, Cultured (PMID 22214164)
